MNXR197192: reaction in the MetaNetX namespace

Reaction: 5,6-trans-vitamin D3 (MNXM1364325) = heat (MNXM18308) + previtamin D3 (MNXM727723)
Not balanced or not checked.
Compounds:
- 5,6-trans-vitamin D3 (MNXM1364325; chebi:145213), C27H44O, charge 0, SMILES C=C1CC[C@H](O)C/C1=C\C=C1/CCC[C@]2(C)[C@@H]([C@H](C)CCCC(C)C)CC[C@@H]12
- heat (MNXM18308; metacycM:Heat)
- previtamin D3 (MNXM727723; chebi:8403), C27H44O, charge 0, SMILES CC1=C(/C=C\C2=CCC[C@]3(C)[C@@H]([C@H](C)CCCC(C)C)CC[C@@H]23)C[C@@H](O)CC1

The same reaction in each source database:
- MetaCyc RXN-9828: pre-vitamin D3 + heat => vitamin D3
